Organism: Prochlorococcus marinus (strain MIT 9303)

Member: 1,4-dihydroxy-2-naphthoyl-CoA hydrolase, gene P9303_27301, UniProt A2CDA0, EC 3.1.2.28
  1,4-dihydroxy-2-naphthoyl-CoA + H2O = 1,4-dihydroxy-2-naphthoate + CoA + H(+) [RHEA:26309]
  Evidence for the pathway: by sequence model
Member: 2-succinyl-5-enolpyruvyl-6-hydroxy-3-cyclohexene-1-carboxylate synthase, gene menD (P9303_18801), UniProt A2CAW2, EC 2.2.1.9
  isochorismate + 2-oxoglutarate + H(+) = 5-enolpyruvoyl-6-hydroxy-2-succinyl-cyclohex-3-ene-1-carboxylate + CO2 [RHEA:25593]
  Cofactors: Mg(2+), Mn(2+), thiamine diphosphate
  Function: Catalyzes the thiamine diphosphate-dependent decarboxylation of 2-oxoglutarate and the subsequent addition of the resulting succinic semialdehyde-thiamine pyrophosphate anion to isochorismate to yield 2-succinyl-5-enolpyruvyl-6-hydroxy-3-cyclohexene-1-carboxylate (SEPHCHC).
  Evidence for the pathway: by sequence model

Pathway: phylloquinone biosynthesis (cofactor biosynthesis) in Prochlorococcus marinus (strain MIT 9303).
